A4GNT: pathway-derived functional interactions
Reactome functional interaction network. Organism: Homo sapiens.

A4GNT acts on [catalysis] MUC1, MUC12, MUC13, MUC15, MUC16, MUC17, MUC19, MUC2, MUC20, MUC21, MUC3A, MUC3B, MUC4, MUC5AC, MUC5B, MUC6, MUC7, MUCL1.